EC 1.14.14.16: steroid 21-monooxygenase (BRENDA) (part 1 of 3)
Reaction: a C21 steroid + [reduced NADPH-hemoprotein reductase] + O2 = a 21-hydroxy-C21-steroid + [oxidized NADPH-hemoprotein reductase] + H2O
Class: Oxidoreductases > Acting on paired donors, with incorporation or reduction of molecular oxygen > With reduced flavin or flavoprotein as one donor, and incorporation of one atom of oxygen into the other donor
Synonyms: steroid 21-hydroxylase system, cytochrome P-450-linked mixed function oxidase system, steroid 21-hydroxylation system, 21-hydroxylase cytochrome P-450, cytochrome P-450C-21, Cytochrome P-450 specific for steroid C-21 hydroxylation, 17alpha-hydroxyprogesterone 21-hydrolase, 21-hydroxylase, P-450(C21), EC 1.14.1.8, EC 1.99.1.11, Progesterone 21-hydroxylase, P450-C21, P450-C21B, Steroid 21-hydroxylase, CYP2D, P450c21, P450 oxidoreductase-21-hydroxylase, CYP21, CYP21A2, 21OH, steroid cytochrome P450 21-hydroxylase, cytochrome P450 steroid 21-hydroxylase, cytochrome p450 21A2, cytochrome P450c21, C3B21RA protein
BRENDA pathways: androgen and estrogen metabolism
KEGG pathways: Steroid hormone biosynthesis
MetaCyc pathways: glucocorticoid biosynthesis; mineralocorticoid biosynthesis

Protein in Homo sapiens: studied in [Higashi 1986, Barbaro 2004, Miguel 2005, Krone 2005, Trinh 2007, Soardi 2008, Ono 2008, Bleicken 2009, Riepe 2008, Bratland 2009b, Sushko 2012, Yoshimoto 2012a, Yoshimoto 2012b, Parr 2012]; expression in COS-1 cells [Felix-Lopez 2003]; Middle European patients with congenital adrenal hyperplasia [Dolzan 2005]; Italian patients with congenital adrenal hyperplasia [Barbaro 2006]; CYP21A2 (P08686) [Concolino 2009, Marques 2010, Bratland 2009a, Dubey 2009, Rottembourg 2010, Zehentgruber 2010, Mizrachi 2011, Zhao 2012, Pallan 2015a, Doleschall 2014, Yoshimoto 2014, Wang 2017, Pallan 2015b]; gene CYP21A2 [Gaffney 2011]; CYP21A2 (P08686) (gene CYP21A2) [Haider 2013]
Natural substrates and products in Homo sapiens: enzyme deficiency, i.e. 21-OHD, causes congenital adrenal hyperplasia in pubertal subjects [Trinh 2007]; 17-hydroxyprogesterone + NADPH + H+ + O2 -> 11-deoxycortisol + NADP+ + H2O [Zehentgruber 2010, Gaffney 2011]; CYP21 performs the regio- and stereo-selective 21-hydroxylation of 17-alpha-hydroxyprogesterone when recombinantly expressed in Schizosaccharomyces pombe [Zehentgruber 2010]; 17alpha-hydroxyprogesterone + [reduced NADPH-P450 reductase] + O2 -> 11-deoxycortisol + [oxidized NADPH-P450 reductase] + H2O [Gaffney 2011, Zhao 2012, Yoshimoto 2012b]; progesterone + NADPH + H+ + O2 -> 11-deoxycorticosterone + NADP+ + H2O [Gaffney 2011]; progesterone + [reduced NADPH-P450 reductase] + O2 -> 11-deoxycorticosterone + [oxidized NADPH-P450 reductase] + H2O [Gaffney 2011, Zhao 2012, Yoshimoto 2012b]; 17alpha-hydroxyprogesterone + [reduced NADPH-hemoprotein reductase] + O2 -> 11-deoxycortisol + [oxidized NADPH-hemoprotein reductase] + H2O [Sushko 2012, Yoshimoto 2012a, Pallan 2015a]; progesterone + [reduced NADPH-hemoprotein reductase] + O2 -> 11-deoxycorticosterone + [oxidized NADPH-hemoprotein reductase] + H2O [Sushko 2012, Mizrachi 2011, Yoshimoto 2012a, Pallan 2015a, Doleschall 2014]; metandienone hydroxylation activities and metabolism in vivo, product analysis, overview [Parr 2012]; 17-hydroxyprogesterone + [reduced NADPH-hemoprotein reductase] + O2 -> 11-deoxycortisol + [oxidized NADPH-hemoprotein reductase] + H2O [Doleschall 2014]
Substrates and products in Homo sapiens: 17-hydroxy-progesterone + NADH + O2 -> 17-hydroxy-11-deoxy-corticosterone + NAD+ + H2O [Barbaro 2004]; progesterone + NADH + O2 -> deoxycorticosterone + NAD+ + H2O [Barbaro 2004]; 17alpha-hydroxyprogesterone + AH2 + O2 -> 11-deoxycortisol + A + H2O [Ono 2008, Riepe 2008]; progesterone + AH2 + O2 -> deoxycorticosterone + A + H2O [Ono 2008, Riepe 2008]; 17alpha-hydroxyprogesterone + NADPH + H+ + O2 -> 11-deoxycortisol + NADP+ + H2O [Bleicken 2009]; progesterone + NADPH + H+ + O2 -> deoxycorticosterone + NADP+ + H2O [Bleicken 2009, Bratland 2009a]; 17-hydroxyprogesterone + NADPH + H+ + O2 -> 11-deoxycortisol + NADP+ + H2O (the redox cofactor provides the electrons required for a P450-dependent hydroxylation. Maximal CYP 21 activity is observed in presence of low substrate concentrations of 0.2 mM. Higher substrate concentrations reduce the activity and inhibit the enzyme) [Zehentgruber 2010]; reaction method optimization, overview [Zehentgruber 2010]; 17alpha-hydroxyprogesterone + [reduced NADPH-hemoprotein reductase] + O2 -> 11-deoxycortisol + [oxidized NADPH-hemoprotein reductase] + H2O (preferred substrate. The 17alpha-hydroxyprogesterone metabolites formed by mutants of V470 and I471 include a second, unidentified product. Both mutants V359A and V359G also metabolize 17alpha-hydroxyprogesterone to 11-deoxycortisol and this second product, and for mutation V359G, the unidentified compound is the major product. The second compound is not androstenedione and is neither the 16alpha- nor 6beta-hydroxylation products (pregn-4-ene-16alpha,17alpha-diol-3,20-dione and pregn-4-ene-6beta,17alpha-diol-3,20-dione, respectively)) [Mizrachi 2011]; 17alpha-hydroxyprogesterone is hydroxylated 28times faster than progesterone by the wild-type enzyme. No activity of the wild-type enzyme with pregnenolone, 17alpha-hydroxypregnenolone, and 5alpha-pregnane-3alpha-ol-20-one (allopregnanolone) [Mizrachi 2011]; progesterone + [reduced NADPH-hemoprotein reductase] + O2 -> 16alpha-hydroxyprogesterone + [oxidized NADPH-hemoprotein reductase] + H2O (mutants V359A and V359G both produce an additional metabolite, 16alpha-hydroxyprogesterone; product: product identification by TLC) [Mizrachi 2011]; human CYP21A2 also has progesterone 16alpha-hydroxylase activity. Product analysis by LC-MS/MS [Yoshimoto 2012a]; progesterone + [reduced NADPH-hemoprotein reductase] + O2 -> 16alpha-hydroxy-progesterone + [oxidized NADPH-hemoprotein reductase] + H2O (mutant V359A produces an additional metabolite, 16alpha-hydroxyprogesterone of progesterone, very low activity with the wild-type enzyme; product: product identification by TLC) [Yoshimoto 2012a]
Substrates and products in Homo sapiens: 17-fluoro-progesterone + [reduced NADPH-P450 reductase] + O2 -> 17-fluoro-11-deoxycorticosterone + [oxidized NADPH-P450 reductase] + H2O [Yoshimoto 2012b]; 21-trifluorosteroids mht by a substrates for CYP21A2, substrate specificity analysis of CP21A2 with diverse halogenated steroid substrates, e.g. introducing one or more halogen atom to the 17- and 21-positions of progesterone and pregnenolone, 21,21,21-tribromoprogesterone and 21,21,21-trichloroprogesterone, overview [Yoshimoto 2012b]; 17,17-dimethyl-18-norandrosta-1,4,13-trien-3-one + [reduced NADPH-hemoprotein reductase] + O2 -> 16beta-hydroxy-17,17-dimethyl-18-norandrosta-1,4,13-trien-3-one + 16alpha-hydroxy-17,17-dimethyl-18-norandrosta-1,4,13-trien-3-one + [oxidized NADPH-hemoprotein reductase] + H2O (i.e. metandienone; product: product identification by GC-EI-MS analysis) [Parr 2012]; 17,17-dimethyl-18-norandrosta-1,4,13-trien-3-one + [reduced NADPH-hemoprotein reductase] + O2 -> 20beta-hydroxy-17,17-dimethyl-18-norandrosta-1,4,13-trien-3-one + [oxidized NADPH-hemoprotein reductase] + H2O (i.e. metandienone; product: product identification by GC-EI-MS analysis) [Parr 2012]; 16,17-dehydroprogesterone + NADPH + O2 -> 16,17-dehydro-21-hydroxyprogesterone + NADP+ + H2O [Yoshimoto 2014]; 17alpha-hydroxyprogesterone + NADPH + H+ + O2 -> 17,21-dihydroxyprogesterone + NADP+ + H2O [Wang 2017, Pallan 2015b]; C-H bond breaking is a rate-limiting step over a 10000fold range of catalytic efficiency [Wang 2017]; progesterone + NADPH + H+ + O2 -> 11-deoxycorticosterone + NADP+ + H2O [Wang 2017, Pallan 2015b]
Cofactors in Homo sapiens: NADPH [Bleicken 2009, Bratland 2009a]; cytochrome P450 [Bratland 2009a, Riepe 2008, Bratland 2009b]; cytochrome P450 (Cyp21 is a cytochrome P450 monooxygenase) [Zehentgruber 2010]; NADPH (the redox cofactor provides the electrons required for a P450-dependent hydroxylation) [Zehentgruber 2010]; heme [Mizrachi 2011, Haider 2013]
Metals and ions in Homo sapiens: Fe2+ (a cytochrome P450 monooxygenase) [Zehentgruber 2010]; Fe2+ (heme enzyme) [Mizrachi 2011]; Fe2+ heme enzyme [Haider 2013]
Inhibitors (-) in Homo sapiens: 17alpha-hydroxyprogesterone (inhibits above 0.2mM) [Zehentgruber 2010]; no inhibition of progesterone 21-hydroxylation by the wild-type enzyme by pregnenolone, 17alpha-hydroxypregnenolone, and 5alpha-pregnane-3alpha-ol-20-one (allopregnanolone) [Mizrachi 2011]; ketoconazole (inhibits hydroxylation activity with progesterone and 17-fluoroprogesterone to the same amount) [Yoshimoto 2012b]; cytochrome b5 [Wang 2017]
KM in Homo sapiens: 2.3 mM for 17-hydroxy-progesterone (37°C, mutant P482S) [Barbaro 2004]; 3 mM for progesterone (37°C, mutant P482S) [Barbaro 2004]; 6.4 mM for progesterone (37°C, wild-type) [Barbaro 2004]; 8.5 mM for 17-hydroxy-progesterone (37°C, wild-type) [Barbaro 2004]; 9.2 mM for progesterone (37°C, mutant A15T) [Barbaro 2004]; 9.2 mM for 17-hydroxy-progesterone (37°C, mutant A15T) [Barbaro 2004]; 0.00072 mM for progesterone (mutant enzyme D322G, in 50 mM potassium phosphate buffer (pH 7.4), at 37°C) [Bleicken 2009]; 0.00072 mM for progesterone (wild type enzyme, in 50 mM potassium phosphate buffer (pH 7.4), at 37°C) [Bleicken 2009]; 0.00079 mM for progesterone (mutant enzyme A265V, in 50 mM potassium phosphate buffer (pH 7.4), at 37°C) [Bleicken 2009]; 0.00135 mM for 17alpha-hydroxyprogesterone (mutant enzyme D322G, in 50 mM potassium phosphate buffer (pH 7.4), at 37°C) [Bleicken 2009]; 0.00138 mM for 17alpha-hydroxyprogesterone (wild type enzyme, in 50 mM potassium phosphate buffer (pH 7.4), at 37°C) [Bleicken 2009]; 0.00181 mM for 17alpha-hydroxyprogesterone (mutant enzyme A265V, in 50 mM potassium phosphate buffer (pH 7.4), at 37°C) [Bleicken 2009]; 0.0015 mM for progesterone (wild type enzyme) [Riepe 2008]; 0.0015 mM for progesterone (mutant enzyme P453S) [Riepe 2008]; 0.0016 mM for 17alpha-hydroxyprogesterone (wild type enzyme) [Riepe 2008]; 0.002 mM for 17alpha-hydroxyprogesterone (mutant enzyme P453S) [Riepe 2008]; 0.0024 mM for progesterone (mutant enzyme K121Q) [Riepe 2008]; 0.0026 mM for 17alpha-hydroxyprogesterone (mutant enzyme K121Q) [Riepe 2008]; reaction kinetic, overview [Zehentgruber 2010]; 0.00048 mM for progesterone (pH 7.4, 37°C, mutant V359A) [Mizrachi 2011]; 0.00061 mM for 17alpha-hydroxyprogesterone (pH 7.4, 37°C, mutant V359G) [Mizrachi 2011]; 0.00082 mM for 17alpha-hydroxyprogesterone (pH 7.4, 37°C, mutant V359A) [Mizrachi 2011]; 0.001 mM for progesterone (pH 7.4, 37°C, mutant V470A) [Mizrachi 2011]; 0.0011 mM for progesterone (pH 7.4, 37°C, wild-type enzyme) [Mizrachi 2011]; 0.0015 mM for progesterone (pH 7.4, 37°C, mutant V470A/I471A) [Mizrachi 2011]; 0.0016 mM for 17alpha-hydroxyprogesterone (pH 7.4, 37°C, wild-type enzyme) [Mizrachi 2011]; 0.0016 mM for 17alpha-hydroxyprogesterone (pH 7.4, 37°C, mutant V470A/I471A) [Mizrachi 2011]; 0.0025 mM for 17alpha-hydroxyprogesterone (pH 7.4, 37°C, mutant V470A) [Mizrachi 2011]; 0.0032 mM for progesterone (pH 7.4, 37°C, mutant V359G) [Mizrachi 2011]; calculation of intramolecular and intermolecular kinetic isotope effects for wild-type and mutant enzymes with substrates 21-[2H]-progesterone, 21,21,21-[2H3]-progesterone, and 21,21,21-[2H3]-17-hydroxyprogesterone, overview [Yoshimoto 2012a]
KM in Homo sapiens: 0.00021 mM for progesterone (recombinant enzyme, at pH 7.4 and 37°C) [Pallan 2015a]; 0.0015 mM for 17alpha-hydroxyprogesterone (recombinant enzyme, at pH 7.4 and 37°C) [Pallan 2015a]; 0.00021 mM for progesterone (wild-type, pH not specified in the publication, temperature not specified in the publication) [Wang 2017, Pallan 2015b]; 0.00039 mM for progesterone (mutant R409C, pH not specified in the publication, temperature not specified in the publication) [Wang 2017]; 0.00044 mM for 17alpha-hydroxyprogesterone (mutant R409C, pH not specified in the publication, temperature not specified in the publication) [Wang 2017]; 0.00046 mM for 17alpha-hydroxyprogesterone (mutant T296N, pH not specified in the publication, temperature not specified in the publication) [Wang 2017, Pallan 2015b]; 0.0011 mM for progesterone (mutant T296N, pH not specified in the publication, temperature not specified in the publication) [Wang 2017, Pallan 2015b]; 0.0012 mM for progesterone (mutant G292C, pH not specified in the publication, temperature not specified in the publication) [Wang 2017]; 0.0012 mM for progesterone (mutant P31L, pH not specified in the publication, temperature not specified in the publication) [Wang 2017]; 0.0014 mM for 17alpha-hydroxyprogesterone (mutant V282L, pH not specified in the publication, temperature not specified in the publication) [Wang 2017]; 0.0015 mM for 17alpha-hydroxyprogesterone (wild-type, pH not specified in the publication, temperature not specified in the publication) [Wang 2017, Pallan 2015b]; 0.0017 mM for 17alpha-hydroxyprogesterone (mutant L108R, pH not specified in the publication, temperature not specified in the publication) [Wang 2017]; 0.0017 mM for 17alpha-hydroxyprogesterone (mutant P31L, pH not specified in the publication, temperature not specified in the publication) [Wang 2017]; 0.0018 mM for progesterone (mutant I172N, pH not specified in the publication, temperature not specified in the publication) [Wang 2017]; 0.0024 mM for 17alpha-hydroxyprogesterone (mutant W303R, pH not specified in the publication, temperature not specified in the publication) [Wang 2017]; 0.0027 mM for progesterone (mutant L108R, pH not specified in the publication, temperature not specified in the publication) [Wang 2017]; 0.0036 mM for 17alpha-hydroxyprogesterone (mutant G292C, pH not specified in the publication, temperature not specified in the publication) [Wang 2017]; 0.0038 mM for progesterone (mutant V282L, pH not specified in the publication, temperature not specified in the publication) [Wang 2017]
KM in Homo sapiens: 0.0046 mM for 17alpha-hydroxyprogesterone (mutant G292S, pH not specified in the publication, temperature not specified in the publication) [Wang 2017]; 0.0047 mM for progesterone (mutant G292S, pH not specified in the publication, temperature not specified in the publication) [Wang 2017]; 0.0049 mM for 17alpha-hydroxyprogesterone (mutant I172N, pH not specified in the publication, temperature not specified in the publication) [Wang 2017]; 0.0055 mM for progesterone (mutant G65E, pH not specified in the publication, temperature not specified in the publication) [Wang 2017, Pallan 2015b]; 0.0073 mM for 17alpha-hydroxyprogesterone (mutant P31Q, pH not specified in the publication, temperature not specified in the publication) [Wang 2017]; 0.0096 mM for progesterone (mutant P31Q, pH not specified in the publication, temperature not specified in the publication) [Wang 2017]; 0.013 mM for 17alpha-hydroxyprogesterone (mutant G65E, pH not specified in the publication, temperature not specified in the publication) [Wang 2017, Pallan 2015b]; 0.022 mM for progesterone (mutant R357W, pH not specified in the publication, temperature not specified in the publication) [Wang 2017]; 0.022 mM for 17alpha-hydroxyprogesterone (mutant R357W, pH not specified in the publication, temperature not specified in the publication) [Wang 2017]; 0.11 mM for progesterone (mutant W303R, pH not specified in the publication, temperature not specified in the publication) [Wang 2017]
kcat in Homo sapiens: 2.8 s-1 for progesterone (recombinant enzyme, at pH 7.4 and 37°C) [Pallan 2015a]; 4 s-1 for 17alpha-hydroxyprogesterone (recombinant enzyme, at pH 7.4 and 37°C) [Pallan 2015a]; 0.00003 s-1 for 17alpha-hydroxyprogesterone (mutant L108R, pH not specified in the publication, temperature not specified in the publication) [Wang 2017]; 0.000033 s-1 for 17alpha-hydroxyprogesterone (mutant W303R, pH not specified in the publication, temperature not specified in the publication) [Wang 2017]; 0.00005 s-1 for 17alpha-hydroxyprogesterone (mutant G292C, pH not specified in the publication, temperature not specified in the publication) [Wang 2017]; 0.0001 s-1 for progesterone (mutant L108R, pH not specified in the publication, temperature not specified in the publication) [Wang 2017]; 0.0001 s-1 for progesterone (mutant W303R, pH not specified in the publication, temperature not specified in the publication) [Wang 2017]; 0.00013 s-1 for progesterone (mutant P31Q, pH not specified in the publication, temperature not specified in the publication) [Wang 2017]; 0.00022 s-1 for 17alpha-hydroxyprogesterone (mutant P31Q, pH not specified in the publication, temperature not specified in the publication) [Wang 2017]; 0.00027 s-1 for progesterone (mutant R357W, pH not specified in the publication, temperature not specified in the publication) [Wang 2017]; 0.0005 s-1 for 17alpha-hydroxyprogesterone (mutant R357W, pH not specified in the publication, temperature not specified in the publication) [Wang 2017]; 0.00083 s-1 for progesterone (mutant G292C, pH not specified in the publication, temperature not specified in the publication) [Wang 2017]; 0.0015 s-1 for progesterone (mutant I172N, pH not specified in the publication, temperature not specified in the publication) [Wang 2017]; 0.003 s-1 for 17alpha-hydroxyprogesterone (mutant I172N, pH not specified in the publication, temperature not specified in the publication) [Wang 2017]; 0.008 s-1 for progesterone (mutant T296N, pH not specified in the publication, temperature not specified in the publication) [Wang 2017]; 0.02 s-1 for progesterone (mutant R409C, pH not specified in the publication, temperature not specified in the publication) [Wang 2017]; 0.028 s-1 for 17alpha-hydroxyprogesterone (mutant T296N, pH not specified in the publication, temperature not specified in the publication) [Wang 2017]; 0.03 s-1 for 17alpha-hydroxyprogesterone (mutant R409C, pH not specified in the publication, temperature not specified in the publication) [Wang 2017]
kcat in Homo sapiens: 0.032 s-1 for 17alpha-hydroxyprogesterone (mutant G65E, pH not specified in the publication, temperature not specified in the publication) [Wang 2017, Pallan 2015b]; 0.033 s-1 for 17alpha-hydroxyprogesterone (mutant V282L, pH not specified in the publication, temperature not specified in the publication) [Wang 2017]; 0.06 s-1 for progesterone (mutant G65E, pH not specified in the publication, temperature not specified in the publication) [Wang 2017]; 0.063 s-1 for 17alpha-hydroxyprogesterone (mutant G292S, pH not specified in the publication, temperature not specified in the publication) [Wang 2017]; 0.2 s-1 for progesterone (mutant G292S, pH not specified in the publication, temperature not specified in the publication) [Wang 2017]; 0.38 s-1 for progesterone (mutant P31L, pH not specified in the publication, temperature not specified in the publication) [Wang 2017]; 1.033 s-1 for progesterone (mutant V282L, pH not specified in the publication, temperature not specified in the publication) [Wang 2017]; 1.4 s-1 for 17alpha-hydroxyprogesterone (mutant P31L, pH not specified in the publication, temperature not specified in the publication) [Wang 2017]; 2.8 s-1 for progesterone (wild-type, pH not specified in the publication, temperature not specified in the publication) [Wang 2017, Pallan 2015b]; 4 s-1 for 17alpha-hydroxyprogesterone (wild-type, pH not specified in the publication, temperature not specified in the publication) [Wang 2017, Pallan 2015b]; 0.0077 s-1 for progesterone (mutant T296N, pH not specified in the publication, temperature not specified in the publication) [Pallan 2015b]; 0.045 s-1 for 17alpha-hydroxyprogesterone (mutant T296N, pH not specified in the publication, temperature not specified in the publication) [Pallan 2015b]; 0.062 s-1 for progesterone (mutant G65E, pH not specified in the publication, temperature not specified in the publication) [Pallan 2015b]
kcat/KM in Homo sapiens: 2667 mM-1 s-1 for 17alpha-hydroxyprogesterone (recombinant enzyme, at pH 7.4 and 37°C) [Pallan 2015a]; 13330 mM-1 s-1 for progesterone (recombinant enzyme, at pH 7.4 and 37°C) [Pallan 2015a]; 0.012 mM-1 s-1 for progesterone (mutant R357W, pH not specified in the publication, temperature not specified in the publication) [Wang 2017]; 0.012 mM-1 s-1 for progesterone (mutant W303R, pH not specified in the publication, temperature not specified in the publication) [Wang 2017]; 0.013 mM-1 s-1 for progesterone (mutant P31Q, pH not specified in the publication, temperature not specified in the publication) [Wang 2017]; 0.016 mM-1 s-1 for 17alpha-hydroxyprogesterone (mutant W303R, pH not specified in the publication, temperature not specified in the publication) [Wang 2017]; 0.02 mM-1 s-1 for 17alpha-hydroxyprogesterone (mutant L108R, pH not specified in the publication, temperature not specified in the publication) [Wang 2017]; 0.02 mM-1 s-1 for 17alpha-hydroxyprogesterone (mutant R357W, pH not specified in the publication, temperature not specified in the publication) [Wang 2017]; 0.03 mM-1 s-1 for progesterone (mutant L108R, pH not specified in the publication, temperature not specified in the publication) [Wang 2017]; 0.03 mM-1 s-1 for 17alpha-hydroxyprogesterone (mutant P31Q, pH not specified in the publication, temperature not specified in the publication) [Wang 2017]; 0.07 mM-1 s-1 for progesterone (mutant G292C, pH not specified in the publication, temperature not specified in the publication) [Wang 2017]; 0.12 mM-1 s-1 for 17alpha-hydroxyprogesterone (mutant G292C, pH not specified in the publication, temperature not specified in the publication) [Wang 2017]; 0.62 mM-1 s-1 for 17alpha-hydroxyprogesterone (mutant I172N, pH not specified in the publication, temperature not specified in the publication) [Wang 2017]; 0.82 mM-1 s-1 for progesterone (mutant I172N, pH not specified in the publication, temperature not specified in the publication) [Wang 2017]; 2.3 mM-1 s-1 for 17alpha-hydroxyprogesterone (mutant G65E, pH not specified in the publication, temperature not specified in the publication) [Wang 2017, Pallan 2015b]; 6.7 mM-1 s-1 for progesterone (mutant T296N, pH not specified in the publication, temperature not specified in the publication) [Wang 2017]; 11.2 mM-1 s-1 for progesterone (mutant G65E, pH not specified in the publication, temperature not specified in the publication) [Wang 2017, Pallan 2015b]; 13.3 mM-1 s-1 for 17alpha-hydroxyprogesterone (mutant G292S, pH not specified in the publication, temperature not specified in the publication) [Wang 2017]
kcat/KM in Homo sapiens: 43.3 mM-1 s-1 for progesterone (mutant G292S, pH not specified in the publication, temperature not specified in the publication) [Wang 2017]; 50 mM-1 s-1 for progesterone (mutant R409C, pH not specified in the publication, temperature not specified in the publication) [Wang 2017]; 61.7 mM-1 s-1 for 17alpha-hydroxyprogesterone (mutant V282L, pH not specified in the publication, temperature not specified in the publication) [Wang 2017]; 66.7 mM-1 s-1 for 17alpha-hydroxyprogesterone (mutant R409C, pH not specified in the publication, temperature not specified in the publication) [Wang 2017]; 100 mM-1 s-1 for 17alpha-hydroxyprogesterone (mutant T296N, pH not specified in the publication, temperature not specified in the publication) [Wang 2017, Pallan 2015b]; 267 mM-1 s-1 for progesterone (mutant V282L, pH not specified in the publication, temperature not specified in the publication) [Wang 2017]; 317 mM-1 s-1 for progesterone (mutant P31L, pH not specified in the publication, temperature not specified in the publication) [Wang 2017]; 817 mM-1 s-1 for 17alpha-hydroxyprogesterone (mutant P31L, pH not specified in the publication, temperature not specified in the publication) [Wang 2017]; 2667 mM-1 s-1 for 17alpha-hydroxyprogesterone (wild-type, pH not specified in the publication, temperature not specified in the publication) [Wang 2017, Pallan 2015b]; 13333 mM-1 s-1 for progesterone (wild-type, pH not specified in the publication, temperature not specified in the publication) [Wang 2017, Pallan 2015b]; 7 mM-1 s-1 for progesterone (mutant T296N, pH not specified in the publication, temperature not specified in the publication) [Pallan 2015b]
Specific activity in Homo sapiens: 0.00027 µmol/min/mg (37°C, mutant P482S, substrate 17-hydroxy-progesterone) [Barbaro 2004]; 0.00038 µmol/min/mg (37°C, mutant P482S, substrate progesterone) [Barbaro 2004]; 0.00117 µmol/min/mg (37°C, wild-type, substrate progesterone) [Barbaro 2004]; 0.00122 µmol/min/mg (37°C, wild-type, substrate 17-hydroxy-progesterone) [Barbaro 2004]; 0.00129 µmol/min/mg (37°C, mutant A15T, substrate 17-hydroxy-progesterone) [Barbaro 2004]; 0.00148 µmol/min/mg (37°C, mutant A15T, substrate progesterone) [Barbaro 2004]
Function in Homo sapiens: malfunction (steroid 21-hydroxylase deficiency accounts for more than 90% of congenital adrenal hyperplasia) [Soardi 2008]; In autoimmune adrenal deficiency, autoantibodies target the 21-hydroxylase protein, 21-hydroxylase-specific T cells are CD8+ T cells. A T-cell epitope mapping study using 49 overlapping 20mer peptides covering the 21OH sequence in patients with isolated Addison's disease, Autoimmune Polyendocrine Syndrome 1 and 2 for determination of the epitopes targeted in autoimmune adrenal deficiency, detailed overview [Rottembourg 2010]; malfunction (the naturally occuring 21-hydroxylase mutation H365Y/R356W is involved in congenital adrenal hyperplasia, an autosomal recessive The CYP21A2 H365Y mutant exhibits minimal 21-hydroxylase activity to convert 17-hydroxyprogesterone to 11-deoxycortisol or progesterone to 11-deoxycorticosterone. The H365Y mutant protein may be unstable and/or subject to a more rapid degradation by the human proteosome as well as catalytically inefficient. The double mutant genotype with a severe mutation on each allele is compatible with the clinical presentation) [Gaffney 2011]; malfunction (mutations in the 21-hydroxylase CYP21A2 gene, e.g. H365Y, cause the autosomal recessive disorder congenital adrenal hyperplasia, phenotype, overview) [Gaffney 2011]; physiological function (CYP21 catalyses reactions of progesterone and 17alpha-hydroxyprogesterone conversion to 11-deoxycorticosterone and 11-deoxycortisol, respectively, providing an important step in aldosterone and cortisol biosynthesis. Direct molecular interactions, with electrostatic interactions playing a crucial role, between steroidogenic enzymes CYP17, EC 1.14.99.9, and CYP21 that are localized in endoplasmic reticulum membranes of adrenal cortex and involved in biosynthesis of corticosteroid hormones. The interaction in vitro reduces the catalytic activities of both enzymes at high ionic strength, i.e. 300 mM NaCl, while it increases activity at low ionic strength, i.e. 100 mM NaCl, overview) [Sushko 2012]; residues L107, L109, V470, I471, and V359 contribute to the CYP21A2 substrate-binding pocket. Progesterone binds to CYP21A2 in a fundamentally different orientation than to CYP17A1, EC 1.14.99.9, expansion of the CYP21A2 substrate-binding pocket allows additional substrate trajectories and metabolic switching. CYP21A2 structure modelling, overview [Mizrachi 2011]; physiological function (CYP21A2 activities are required for cortisol and aldosterone biosynthesis, and involve the formation of energetically disfavored primary carbon radicals) [Mizrachi 2011]

References:
[Higashi 1986] Higashi, Y; Yoshioka, H.; Yamane, M.; Gotoh, O.; Fuji-Kuriyama, Y. complete nucleotide sequence of two steroid 21-hydroxylase genes tandemly arranged in human chromosomes: a pseudogene and a genuine gene (1986), Proc. Natl. Acad. Sci. USA, 83, 2841-2845.
[Barbaro 2004] Barbaro, M.; Lajic, S.; Baldazzi, L.; Balsamo, A.; Pirazzoli, P.; Cicognani, A.; Wedell, A.; Cacciari, E. Functional analysis of two recurrent amino acid substitutions in the CYP21 gene from Italian patients with congenital adrenal hyperplasia (2004), J. Clin. Endocrinol. Metab., 89, 2402-2407.
[Felix-Lopez 2003] Felix-Lopez, X.; Riba, L.; Ordonez-Sanchez, M.L.; Ramirez-Jimenez, S.; Ventura-Gallegos, J.L.; Zentella-Dehesa, A.; Tusie-Luna, M.T. Steroid 21-hydroxylase (P450c21) naturally occurring mutants I172N, V281L and I236N/V237E/M239K exert a dominant negative effect on enzymatic activity when co-expressed with the wild-type protein (2003), J. Pediatr. Endocrinol. Metab., 16, 1017-1024.
[Miguel 2005] Miguel, R.N.; Chen, S.; Nikfarjam, L.; Kominami, S.; Carpenter, B.; Dal Pra, C.; Betterle, C.; Zanchetta, R.; Nakamatsu, T.; Powell, M.; Hewer, R.; Blundell, T.L.; Smith, B.R.; Furmaniak, J. Analysis of the interaction between human steroid 21-hydroxylase and various monoclonal antibodies using comparative structural modelling (2005), Eur. J. Endocrinol., 153, 949-961.
[Dolzan 2005] Dolzan, V.; Solyom, J.; Fekete, G.; Kovacs, J.; Rakosnikova, V.; Votava, F.; Lebl, J.; Pribilincova, Z.; Baumgartner-Parzer, S.M.; Riedl, S.; Waldhauser, F.; Frisch, H.; Stopar-Obreza, M.; Krzisnik, C.; Battelino, T. Mutational spectrum of steroid 21-hydroxylase and the genotype-phenotype association in Middle European patients with congenital adrenal hyperplasia (2005), Eur. J. Endocrinol., 153, 99-106.
[Krone 2005] Krone, N.; Riepe, F.G.; Groetzinger, J.; Partsch, C.; Braemswig, J.; Sippell, W.G. The residue E351 is essential for the activity of human 21-hydroxylase: evidence from a naturally occurring novel point mutation compared with artificial mutants generated by single amino acid substitutions (2005), J. Mol. Med., 83, 561-568.
[Barbaro 2006] Barbaro, M.; Baldazzi, L.; Balsamo, A.; Lajic, S.; Robins, T.; Barp, L.; Pirazzoli, P.; Cacciari, E.; Cicognani, A.; Wedell, A. Functional studies of two novel and two rare mutations in the 21-hydroxylase gene (2006), J. Mol. Med., 84, 521-528.
[Trinh 2007] Trinh, L.; Nimkarn, S.; New, M.I.; Lin-Su, K. Growth and pubertal characteristics in patients with congenital adrenal hyperplasia due to 21-hydroxylase deficiency (2007), J. Pediatr. Endocrinol. Metab., 20, 883-891.
[Soardi 2008] Soardi, F.C.; Lemos-Marini, S.H.; Coeli, F.B.; Maturana, V.G.; Silva, M.D.; Bernardi, R.D.; Justo, G.Z.; de-Mello, M.P. Heterozygosis for CYP21A2 mutation considered as 21-hydroxylase deficiency in neonatal screening (2008), Arq. Bras. Endocrinol. Metabol., 52, 1388-1392.
[Concolino 2009] Concolino, P.; Mello, E.; Minucci, A.; Giardina, E.; Zuppi, C.; Toscano, V.; Capoluongo, E. A new CYP21A1P/CYP21A2 chimeric gene identified in an Italian woman suffering from classical congenital adrenal hyperplasia form (2009), BMC Med. Genet., 10, 72.
[Ono 2008] Ono, M.; Kashimada, K.; Miyai, K.; Onishi, T.; Takagi, M.; Honma, S.; Mizutani, S. In vitro enzyme assay of CYP21A2 mutation (R483Q) by a novel method using liquid chromatography-electrospray ionization tandem mass spectrometry (LC-ESI-MS/MS) (2008), Clin. Pediatr. Endocrinol., 17, 49-56.
[Marques 2010] Marques, C.J.; Pignatelli, D.; Carvalho, B.; Barcelo, J.; Almeida, A.C.; Fernandes, S.; Witchel, S.F.; Sousa, M.; Oliveira, M.J.; Freitas, P.; Fontoura, M.; Carvalho, D.; Barros, A.; Carvalho, F. Mutational characterization of steroid 21-hydroxylase gene in Portuguese patients with congenital adrenal hyperplasia (2010), Exp. Clin. Endocrinol. Diabetes, 118, 505-512.
[Bleicken 2009] Bleicken, C.; Loidi, L.; Dhir, V.; Parajes, S.; Quinteiro, C.; Dominguez, F.; Groetzinger, J.; Sippell, W.G.; Riepe, F.G.; Arlt, W.; Krone, N. Functional characterization of three CYP21A2 sequence variants (p.A265V, p.W302S, p.D322G) employing a yeast co-expression system (2009), Hum. Mutat., 30, E443-E450.
[Bratland 2009a] Bratland, E.; Bredholt, G.; Mellgren, G.; Knappskog, P.M.; Mozes, E.; Husebye, E.S. The purification and application of biologically active recombinant steroid cytochrome P450 21-hydroxylase: the major autoantigen in autoimmune Addisons disease (2009), J. Autoimmun., 33, 58-67.
[Dubey 2009] Dubey, S.; Idicula-Thomas, S.; Anwaruddin, M.; Saravanan, C.; Varma, R.R.; Maitra, A. A novel 9-bp insertion detected in steroid 21-hydroxylase gene (CYP21A2): prediction of its structural and functional implications by computational methods (2009), J. Biomed. Sci., 16, 3-3.
[Riepe 2008] Riepe, F.G.; Hiort, O.; Groetzinger, J.; Sippell, W.G.; Krone, N.; Holterhus, P.M. Functional and structural consequences of a novel point mutation in the CYP21A2 gene causing congenital adrenal hyperplasia: potential relevance of helix C for P450 oxidoreductase-21-hydroxylase interaction (2008), J. Clin. Endocrinol. Metab., 93, 2891-2895.
[Bratland 2009b] Bratland, E.; Skinningsrud, B.; Undlien, D.E.; Mozes, E.; Husebye, E.S. T cell responses to steroid cytochrome P450 21-hydroxylase in patients with autoimmune primary adrenal insufficiency (2009), J. Clin. Endocrinol. Metab., 94, 5117-5124.
[Rottembourg 2010] Rottembourg, D.; Deal, C.; Lambert, M.; Mallone, R.; Carel, J.C.; Lacroix, A.; Caillat-Zucman, S.; le Deist, F. 21-Hydroxylase epitopes are targeted by CD8 T cells in autoimmune Addisons disease (2010), J. Autoimmun., 35, 309-315.
[Zehentgruber 2010] Zehentgruber, D.; Dragan, C.A.; Bureik, M.; Luetz, S. Challenges of steroid biotransformation with human cytochrome P450 monooxygenase CYP21 using resting cells of recombinant Schizosaccharomyces pombe (2010), J. Biotechnol., 146, 179-185.
[Gaffney 2011] Gaffney, D.; Howie, A.; Bakkush, A.; Hoffmann, T.; Mason, J.; Wallace, A.; Donaldson, M. Functional characterisation of the H365Y mutation of the 21-hydroxylase gene in congenital adrenal hyperplasia (2011), J. Steroid Biochem. Mol. Biol., 123, 109-114.
[Sushko 2012] Sushko, T.A.; Gilep, A.A.; Usanov, S.A. Mechanism of intermolecular interactions of microsomal cytochrome P450s CYP17 and CYP21 involved in steroid hormone biosynthesis (2012), Biochemistry (Moscow), 77, 585-592.
[Mizrachi 2011] Mizrachi, D.; Wang, Z.; Sharma, K.K.; Gupta, M.K.; Xu, K.; Dwyer, C.R.; Auchus, R.J. Why human cytochrome P450c21 is a progesterone 21-hydroxylase (2011), Biochemistry, 50, 3968-3974.
[Yoshimoto 2012a] Yoshimoto, F.K.; Zhou, Y.; Peng, H.M.; Stidd, D.; Yoshimoto, J.A.; Sharma, K.K.; Matthew, S.; Auchus, R.J. Minor activities and transition state properties of the human steroid hydroxylases cytochromes P450c17 and P450c21, from reactions observed with deuterium-labeled substrates (2012), Biochemistry, 51, 7064-7077.
[Zhao 2012] Zhao, B.; Lei, L.; Kagawa, N.; Sundaramoorthy, M.; Banerjee, S.; Nagy, L.D.; Guengerich, F.P.; Waterman, M.R. Three-dimensional structure of steroid 21-hydroxylase (cytochrome P450 21A2) with two substrates reveals locations of disease-associated variants (2012), J. Biol. Chem., 287, 10613-10622.
[Yoshimoto 2012b] Yoshimoto, F.K.; Desilets, M.C.; Auchus, R.J. Synthesis of halogenated pregnanes, mechanistic probes of steroid hydroxylases CYP17A1 and CYP21A2 (2012), J. Steroid Biochem. Mol. Biol., 128, 38-50.
[Haider 2013] Haider, S.; Islam, B.; DAtri, V.; Sgobba, M.; Poojari, C.; Sun, L.; Yuen, T.; Zaidi, M.; New, M.I. Structure-phenotype correlations of human CYP21A2 mutations in congenital adrenal hyperplasia (2013), Proc. Natl. Acad. Sci. USA, 110, 2605-2610.
[Parr 2012] Parr, M.K.; Zoellner, A.; Fusshoeller, G.; Opfermann, G.; Schloerer, N.; Zorio, M.; Bureik, M.; Schaenzer, W. Unexpected contribution of cytochrome P450 enzymes CYP11B2 and CYP21, as well as CYP3A4 in xenobiotic androgen elimination - insights from metandienone metabolism (2012), Toxicol. Lett., 213, 381-391.
[Pallan 2015a] Pallan, P.S.; Wang, C.; Lei, L.; Yoshimoto, F.K.; Auchus, R.J.; Waterman, M.R.; Guengerich, F.P.; Egli, M. Human cytochrome P450 21A2, the major steroid 21-hydroxylase: structure of the enzyme-progesterone substrate complex and rate-limiting C-H bond cleavage (2015), J. Biol. Chem., 290, 13128-13143.
[Doleschall 2014] Doleschall, M.; Szabo, J.A.; Pazmandi, J.; Szilagyi, A.; Koncz, K.; Farkas, H.; Toth, M.; Igaz, P.; Glaz, E.; Prohaszka, Z.; Korbonits, M.; Racz, K.; Fuest, G.; Patocs, A. Common genetic variants of the human steroid 21-hydroxylase gene (CYP21A2) are related to differences in circulating hormone levels (2014), PLoS ONE, 9, e107244.
[Yoshimoto 2014] Yoshimoto, F.K.; Peng, H.M.; Zhang, H.; Anderson, S.M.; Auchus, R.J. Epoxidation activities of human cytochromes P450c17 and P450c21 (2014), Biochemistry, 53, 7531-7540 .
[Wang 2017] Wang, C.; Pallan, P.S.; Zhang, W.; Lei, L.; Yoshimoto, F.K.; Waterman, M.R.; Egli, M.; Guengerich, F.P. Functional analysis of human cytochrome P450 21A2 variants involved in congenital adrenal hyperplasia (2017), J. Biol. Chem., 292, 10767-10778 .
[Pallan 2015b] Pallan, P.S.; Lei, L.; Wang, C.; Waterman, M.R.; Guengerich, F.P.; Egli, M. Research Resource Correlating human cytochrome P450 21A2 crystal structure and phenotypes of mutations in congenital adrenal hyperplasia (2015), Mol. Endocrinol., 29, 1375-1384 .